# SmtB regulon

Organism: Synechocystis sp. PCC 6803
Source: RegPrecise 3
Regulator type: Transcription factor
Regulation mode: repressor
Size: 2 genes in 2 operons
Method: comparative genomics reconstruction; positions are relative to the first gene's start codon

Regulated operons:
- smtB. Site: AACACCTGAAGATATGCTCAGATATT at -97 (score 6.5). Genes: smtB (sll0792): Zinc stress transcriptional regulator, ArsR family.
- ziaA. Site: AATATCTGAGCATATCTTCAGGTGTT at -80 (score 6.5). Genes: ziaA (slr0798): Zinc-transporting ATPase (EC 3.6.3.5) (Zn(2 )-translocating P-type ATPase).

Biological process: Zinc resistance
Effector: Zinc ion, (Zn2+)
Regulator family: ArsR
Regulator locus tag: sll0792
Regulog: SmtB - Cyanobacteria
